Blood clotting cascade
Organism: Canis familiaris. WikiPathways WP1122.
This pathway was inferred from Homo sapiens pathway WP272(r30179)] with a 73% conversion rate.
Classified as: coagulation cascade pathway

Coagulation is a complex process by which blood forms clots. It is an important part of hemostasis (the cessation of blood loss from a damaged vessel), wherein a damaged blood vessel wall is covered by a platelet and fibrin-containing clot to stop bleeding and begin repair of the damaged vessel. Disorders of coagulation can lead to an increased risk of bleeding (hemorrhage) or clotting (thrombosis).

Source: Wikipedia

Steps of the pathway:
- F12 -> Factor XIIa
- VWF -> (F8A1, F8)
- (F8A1, F8) -> Factor VIIIa
- F11 -> Factor XIa (promoted by Factor XIIa)
- F5 -> Factor Va
- Factor Va -> Prothrombinase Complex
- F9 -> Factor IXa (promoted by Factor XIa)
- F10 -> Factor Xa (promoted by Factor VIIIa, Factor VIIa, Factor IXa)
- Factor Xa -> Prothrombinase Complex
- Tissue Injury -> Tissue Factor
- F13B -> Factor XIIIa
- Factor XIIIa -> Fibrin Polymer
- Fibrin Polymer -> Fibrin
- Fibrin -> Fibrin Split Products (promoted by Plasmin)
- F7 -> Factor VIIa (promoted by Tissue Factor)
- F2 -> Thrombin (promoted by Prothrombinase Complex)
- (FGG, FGB, FGA) -> Fibrin Monomer (promoted by Thrombin)
- Fibrin Monomer -> Fibrin Polymer
- PLAU -> PLG
- PLG -> Plasmin
- SERPINF2 -> Plasmin
- (SERPINB2, SERPINE1) -> PLAT
- PLAT -> PLG

Gene products (20): F10, F2, F12, FGG, PLG, F9, F8A1, PLAU, FGB, VWF, F5, F13B, F11, SERPINF2, PLAT, SERPINB2, SERPINE1, F8, F7, FGA

Small molecules: Fibrin

Diagram labels: Intrinsic Pathway; Extrinsic Pathway; Thrombolysis
References:
- Luchtman-Jones L et al. (1995) The current status of coagulation. Ann Med. PMID 7741998